benfluorex
Homo sapiens, Comparative Toxicogenomics Database, MeSH C001584

Benfluorex results in decreased activity of protein:
- KCNH2 (PMID 28551711)
